Relations of Homo sapiens FAM193A in Comparative Toxicogenomics Database, through Pathway Commons

FAM193A is affected by 17beta-hydroxy-5alpha-androstan-3-one [PMID 16631469]; Aflatoxin B2 alpha [PMID 30157460]; FR900359 [PMID 37730182]; N(alpha)-methyl-L-tryptophan [PMID 31054353]; acrolein [PMID 32699268]; alpha-pinene [PMID 32699268]; benzo[a]pyrene [PMID 27901495, 30157460]; benzo[a]pyrene diol epoxide I [PMID 19150397]; bisphenol A [PMID 31601247]; butanal [PMID 26079696]; cadmium atom [PMID 35301059]; caffeine [PMID 35688186]; cisplatin [PMID 27392435, 27594783]; coumarin [PMID 35688186]; cyclosporin A [PMID 25562108]; dicrotophos [PMID 28302478]; formaldehyde [PMID 20655997]; leflunomide [PMID 28988120]; methyl methanesulfonate [PMID 23649840]; ozone [PMID 32699268]; quercetin [PMID 21632981]; ribonucleotide; valproic acid [PMID 25979313, 28001369]; volatile organic compound [PMID 32699268].